A KEGG ortholog group

[Pathways]
- Proteasome (map03050)
- Alzheimer disease (map05010)
- Parkinson disease (map05012)
- Amyotrophic lateral sclerosis (map05014)
- Huntington disease (map05016)
- Spinocerebellar ataxia (map05017)
- Prion disease (map05020)
- Pathways of neurodegeneration - multiple diseases (map05022)
- Epstein-Barr virus infection (map05169)

[Functional classification]
- KEGG Orthology (KO) > Brite Hierarchies > Protein families: genetic information processing > Proteasome
- Proteasome > Eukaryotic proteasome > Regulatory particles > PA700 (19S proteasome) > ATPase subunits

Name of this ortholog: 26S proteasome regulatory subunit T1
KEGG ortholog K03061
Symbol: PSMC2, RPT1

[Genes in model organisms]
- Homo sapiens (human): PSMC2
- Mus musculus (house mouse): Psmc2
- Drosophila melanogaster (fruit fly): Rpt1
- Caenorhabditis elegans (nematode): rpt-1
- Saccharomyces cerevisiae (budding yeast): RPT1
- Arabidopsis thaliana (thale cress): RPT1A, AT1G53780
- Rattus norvegicus (rat): Psmc2
- Danio rerio (zebrafish): psmc2
- Schizosaccharomyces pombe (fission yeast): rpt1
- Oryza sativa japonica (Japanese rice): OsRPT1b, OsJ_20424

[Cross-references]
- COG: COG1222

[References]
- Chen Y et al. HEC binds to the seventh regulatory subunit of the 26 S proteasome and modulates the proteolysis of mitotic cyclins. J Biol Chem 272:24081-7 (1997) PMID:9295362
- Shibuya H et al. New human gene encoding a positive modulator of HIV Tat-mediated transactivation. Nature 357:700-2 (1992) PMID:1377363
